MNXR163835: octanoyl-[acp]:lipoyl-carrier-protein-E2 N-octanoyltransferase

Reaction: Lipoyl-carrier protein E2 (MNXM1089645) + octanoyl-[acyl-carrier protein] (MNXM728538) = [Lipoyl-carrier protein E2]-N6-octanoyl-L-lysine (MNXM1089647) + Acyl-carrier protein (MNXM740694)
Not balanced or not checked.
Compounds:
- Lipoyl-carrier protein E2 (MNXM1089645; keggC:C22158), H5N*, charge 0, SMILES [H]N([H])[*]([H])([H])[H]
- octanoyl-[acyl-carrier protein] (MNXM728538; chebi:7725), C8H15OS*, charge 0, SMILES [*]SC(=O)CCCCCCC
- [Lipoyl-carrier protein E2]-N6-octanoyl-L-lysine (MNXM1089647; keggC:C22160), C8H16NO*, charge 0, SMILES [*]NC(=O)CCCCCCC
- Acyl-carrier protein (MNXM740694; keggC:C00229), H4S*, charge 0, SMILES [H]S[*]([H])([H])[H]
EC numbers: 2.3.1.181 (lipoyl(octanoyl) transferase)

The same reaction in each source database:
- KEGG R12427 (octanoyl-[acp]:lipoyl-carrier-protein-E2 N-octanoyltransferase): Octanoyl-[acp] + Lipoyl-carrier protein E2 <=> [Lipoyl-carrier protein E2]-N6-octanoyl-L-lysine + Acyl-carrier protein
